Relations of Homo sapiens DCP1A in PhosphoSitePlus, through Pathway Commons

DCP1A has its phosphorylation controlled by MAPK8 [PMID 18220336, 18669648, 18691976, 19690332, 20068231, 20363803 and 14 more].